EC 3.2.1.195: 20-O-multi-glycoside ginsenosidase (BRENDA)
BRENDA pathways: ginsenoside metabolism
MetaCyc pathways: ginsenoside degradation I; ginsenoside degradation II

Yu, H.; Liu, Q.; Zhang, C.; Lu, M.; Fu, Y.; Im, W.-T.; Jin, F. A new ginsenosidase from Aspergillus strain hydrolyzing 20-O-multi-glycoside of PPD ginsenoside (2009), Proc. Biochem., 44, 772-775.
Organisms: Aspergillus sp., Aspergillus sp. g48p
Substrates and products: ginsenoside Rb1 + H2O -> ginsenoside Rd + D-glucose (the enzyme hydrolyzes the 20-O-beta-D-(1->6)-glucoside; product: the enzyme produces mainly ginsenoside Rd, and small amount of ginsenoside 20(S)-Rg3) [Aspergillus sp., Aspergillus sp. g48p]; ginsenoside Rb2 + H2O -> ginsenoside Rd + L-arabinopyranose (the enzyme hydrolyzes the 20-O-alpha-(1->6)-arabinopyranoside; product: the enzyme produces mainly ginsenoside Rd, and small amount of ginsenoside 20(S)-Rg3) [Aspergillus sp., Aspergillus sp. g48p]; ginsenoside Rb3 + H2O -> ginsenoside Rd + D-xylose (the enzyme hydrolyzes the 20-O-beta-(1->6)-xyloside; product: the enzyme produces mainly ginsenoside Rd, and small amount of ginsenoside 20(S)-Rg3) [Aspergillus sp., Aspergillus sp. g48p]; ginsenoside Rc + H2O -> ginsenoside Rd + L-arabinofuranose (the enzyme hydrolyzes the 20-O-alpha-(1->6)-arabinofuranoside; product: the enzyme produces mainly ginsenoside Rd, and small amount of ginsenoside 20(S)-Rg3) [Aspergillus sp., Aspergillus sp. g48p]; ginsenoside Rd + H2O -> ginsenoside Rg3 + D-glucose (slowly hydrolyzes the 20-O-glucoside of Rd to produce very small amounts of ginsenoside Rg3) [Aspergillus sp.]; ginsenosidase type II does not hydrolyze the 3-O-beta-glucoside of Rb1, Rb2, Rb3. Ginsenosidase type II does not hydrolyze the glycosides of protopanaxatriol type ginsenoside such as Re, Rf, Rg1 [Aspergillus sp., Aspergillus sp. g48p]
Metals and ions: Ca2+ (50100 mM slightly enhances the ginsenosidase type II activity) [Aspergillus sp.]; Mg2+ (50100 mM slightly enhances the ginsenosidase type II activity) [Aspergillus sp.]
Inhibitors (-): Cu2+ [Aspergillus sp.]; Pb2+ [Aspergillus sp.]
Subunits: x * 60000, SDS-PAGE [Aspergillus sp.]
Molecular weight: 60000 Da (x * 60000, SDS-PAGE) [Aspergillus sp.]
pH optimum: 5 [Aspergillus sp.]
Temperature optimum: 40 °C (assay at) [Aspergillus sp.]; 50 °C [Aspergillus sp.]
Names used: ginsenosidase type II (ambiguous) [Aspergillus sp.]

Xie, J.; Zhao, D.; Zhao, L.; Pei, J.; Xiao, W.; Ding, G.; Wang, Z.; Xu, J. Characterization of a novel arabinose-tolerant alpha-L-arabinofuranosidase with high ginsenoside Rc to ginsenoside Rd bioconversion productivity (2016), J. Appl. Microbiol., 120, 647-660.
Organisms: Pseudothermotoga thermarum, Pseudothermotoga thermarum DSM 5069
Protein: Theth_1120 (F7YTI3) [Pseudothermotoga thermarum, Pseudothermotoga thermarum DSM 5069]
Substrates and products: ginsenoside Rc + H2O -> ginsenoside Rd + L-arabinofuranose [Pseudothermotoga thermarum, Pseudothermotoga thermarum DSM 5069]
Inhibitors (-): Hg2+ (1 mM, no residual activtiy) [Pseudothermotoga thermarum]; not inhibitory at 1 mM: EDTA [Pseudothermotoga thermarum]
Subunits: x * 55000, SDS-PAGE [Pseudothermotoga thermarum]
Molecular weight: 55000 Da (x * 55000, SDS-PAGE) [Pseudothermotoga thermarum]
pH optimum: 5 [Pseudothermotoga thermarum]
Temperature optimum: 95 °C [Pseudothermotoga thermarum]
Temperature range: 75-100 °C (more than 50% of maximum activtiy) [Pseudothermotoga thermarum]
pH stability: 4-7.5 (stable) [Pseudothermotoga thermarum]
Organic solvents: DMSO (10% v/v, 69% residual activity) [Pseudothermotoga thermarum]; Ethanol (10% v/v, 71% residual activity) [Pseudothermotoga thermarum]; Methanol (10% v/v, 56% residual activity) [Pseudothermotoga thermarum]
Cloning: expression in Escherichia coli [Pseudothermotoga thermarum]
Application: synthesis (in a reaction at 85°C and pH 5.0, 25 g/l of ginsenoside Rc is transformed into 21.8 g/l of ginsenoside Rd within 60 min, with a corresponding molar conversion of 99.4% and a high ginsenoside Rd productivity of 21800 mg/l/h) [Pseudothermotoga thermarum]
Names used: Theth_1120 [Pseudothermotoga thermarum]

Shin, K.; Oh, D. Classification of glycosidases that hydrolyze the specific positions and types of sugar moieties in ginsenosides (2016), Crit. Rev. Biotechnol., 36, 1036-1049 .
Organisms: Actinosynnema mirum, Penicillium sp.
Natural substrates and products: ginsenoside Re + H2O -> ginsenoside Rh1 + D-glucose + L-rhamnose [Penicillium sp., Actinosynnema mirum]; ginsenoside Rg1 + H2O -> protopanaxatriol + 2 D-glucose (via ginsenoside Rh1) [Penicillium sp., Actinosynnema mirum]; ginsenosidase type V enzymes hydrolyze the sugars linked to C-20 and C-6 in the PPD-type ginsenosides with the hydrolysis patterns of B, E and F. Crude enzyme from Penicillium sp. and beta-glucosidase from Actinosynnema mirum convert ginsenosides Re and Rg1 to Rh1 and APPT, respectively [Penicillium sp., Actinosynnema mirum]
Subunits: x * 65000 [Actinosynnema mirum]
pH optimum: 7 [Actinosynnema mirum]
Temperature optimum: 37 °C [Actinosynnema mirum]
Names used: beta-glucosidase [Penicillium sp., Actinosynnema mirum]; ginsenosidase type V [Penicillium sp., Actinosynnema mirum]

Zhu, H.; Zhang, R.; Huang, Z.; Zhou, J. Progress in the conversion of ginsenoside Rb1 into minor ginsenosides using beta-glucosidases (2023), Foods, 12, 397.
Organisms: Aspergillus versicolor, Bifidobacterium longum, Bifidobacterium longum H-1, Bifidobacterium longum KACC 91563, Flavobacterium johnsoniae, Levilactobacillus brevis, Lissachatina fulica, Paenibacillus polymyxa, Pseudarthrobacter chlorophenolicus, Pseudothermotoga thermarum, Pseudothermotoga thermarum DSM 5069T, Thermotoga petrophila, Thermus caldophilus, Thermus thermophilus, Flavobacterium johnsoniae UW101T
Substrates and products: 4-nitrophenyl beta-D-glucopyranoside + H2O -> 4-nitrophenol + beta-D-glucopyranose [Levilactobacillus brevis, Flavobacterium johnsoniae, Bifidobacterium longum, Thermus thermophilus, Pseudothermotoga thermarum, Thermotoga petrophila, Thermus caldophilus, Aspergillus versicolor, Lissachatina fulica, Paenibacillus polymyxa, Pseudarthrobacter chlorophenolicus, Bifidobacterium longum H-1, Pseudothermotoga thermarum DSM 5069T, Flavobacterium johnsoniae UW101T, Bifidobacterium longum KACC 91563]; ginsenoside F2 + H2O -> ginsenoside CK + D-glucopyranose [Lissachatina fulica, Paenibacillus polymyxa]; ginsenoside Rb1 + H2O -> ginsenoside Rd + D-glucopyranose [Levilactobacillus brevis, Flavobacterium johnsoniae, Bifidobacterium longum, Thermus thermophilus, Pseudothermotoga thermarum, Thermotoga petrophila, Thermus caldophilus, Aspergillus versicolor, Lissachatina fulica, Paenibacillus polymyxa, Pseudarthrobacter chlorophenolicus, Bifidobacterium longum H-1, Pseudothermotoga thermarum DSM 5069T, Flavobacterium johnsoniae UW101T, Bifidobacterium longum KACC 91563]; ginsenoside Rd + H2O -> ginsenoside F2 + D-glucopyranose [Lissachatina fulica, Paenibacillus polymyxa, Pseudarthrobacter chlorophenolicus]
KM: 0.224 mM for 4-nitrophenyl beta-D-glucopyranoside (at pH 5.0 and 50°C) [Lissachatina fulica]; 0.28 mM for 4-nitrophenyl beta-D-glucopyranoside (at pH 6.0 and 90°C) [Thermotoga petrophila]; 0.743 mM for 4-nitrophenyl beta-D-glucopyranoside (at pH 6.5 and 40°C) [Paenibacillus polymyxa]; 0.83 mM for 4-nitrophenyl beta-D-glucopyranoside (at pH 7.2 and 37°C) [Bifidobacterium longum]; 2.38 mM for 4-nitrophenyl beta-D-glucopyranoside (at pH 6.0 and 37°C) [Bifidobacterium longum]; 3.19 mM for 4-nitrophenyl beta-D-glucopyranoside (at pH 6.0 and 37°C) [Pseudarthrobacter chlorophenolicus]
Subunits: x * 55000, SDS-PAGE [Pseudothermotoga thermarum]; x * 51500, SDS-PAGE [Thermotoga petrophila]; x * 52000, SDS-PAGE [Paenibacillus polymyxa]; x * 45800, SDS-PAGE [Pseudarthrobacter chlorophenolicus]
Molecular weight: 81800 Da (gel filtration) [Bifidobacterium longum]; 95000 Da (gel filtration) [Bifidobacterium longum]; 123000 Da (gel filtration) [Levilactobacillus brevis]; 220000 Da (gel filtration) [Lissachatina fulica]
Names used: BG3 [Bifidobacterium longum]; Bgl [Pseudothermotoga thermarum, Pseudarthrobacter chlorophenolicus]; BglB [Paenibacillus polymyxa]; BglF3 john [Flavobacterium johnsoniae]; BglX [Bifidobacterium longum]; Blgy2 [Levilactobacillus brevis]; ebgl1 [Thermotoga petrophila]